CTO1 (SGD:S000000608)
Organism: Saccharomyces cerevisiae S288C
Type: Gene Ontology causal activity model

Annotated activities:
- CTO1 acts in phosphate ion transport [mutant phenotype: PMID 25725023]
- CTO1 has thiamine phosphate phosphatase activity [direct assay: PMID 26071590]
Other statements:
- CTO1 has no recorded location [no data found: GO_REF:0000015]